tyrosine-protein kinase Fer
KEGG ortholog K08889
Symbol: FER, TYK3
EC: 2.7.10.2

Pathways
  Adherens junction (map04520)

Functional classification
  KEGG Orthology (KO) > Brite Hierarchies > Protein families: metabolism > Protein kinases
  KEGG Orthology (KO) > Brite Hierarchies > Protein families: metabolism > Protein phosphatases and associated proteins
  KEGG Orthology (KO) > Brite Hierarchies > Protein families: genetic information processing > Membrane trafficking
  Enzymes > 2. Transferases > 2.7  Transferring phosphorus-containing groups > 2.7.10  Protein-tyrosine kinases > 2.7.10.2  non-specific protein-tyrosine kinase
  Protein kinases > Non-receptor tyrosine kinases > FES family
  Protein phosphatases and associated proteins > Protein serine/threonine phosphatases > Phosphoprotein phosphatases (PPPs) > Protein phosphatase-1 > PP1-interacting proteins (PIPs)
  Membrane trafficking > Endocytosis > Bin/Amphiphysin/Rvs (BAR) family proteins > F-BAR proteins

Genes in model organisms
  Homo sapiens (human): FER
  Mus musculus (house mouse): Fer
  Drosophila melanogaster (fruit fly): FER
  Caenorhabditis elegans (nematode): kin-14
  Rattus norvegicus (rat): Fer
  Danio rerio (zebrafish): fer

Cross-references
  GO: 0004715

References
  Makovski A et al. Intronic promoter drives the BORIS-regulated expression of FerT in colon carcinoma cells. J Biol Chem 287:6100-12 (2012) doi:10.1074/jbc.M111.327106
